EPM2A (Homo sapiens): relations recorded in PhosphoSitePlus

EPM2A has its phosphorylation controlled by PRKAA1 [PMID 21728993].